Caption: Proposed biosynthetic pathway for homononactic acid and nonactic acid
Paper: Discovery of a Novel Chromone Enantiomer and the Precursors of Nonactic Acid from the Coral-Reef-Derived Streptomyces sp. SCSIO 66814. Wenping Ding, et al. Mar Drugs. 2024 Apr;22(4). PMC11051294, F7
Pathway figure: A Novel Chromone Enantiomer and the Precursors of Nonactic Acid from the Coral-Reef-Derived Streptomyces sp. SCSIO 66814
